ANGPTL6: pathway-derived functional interactions
Reactome functional interaction network. Organism: Homo sapiens.

ANGPTL6 is acted on by [expression control] PAX5, TCF12.